Curated chemical-gene interactions, Comparative Toxicogenomics Database
Organism: Rattus norvegicus

The compound results in increased expression of mRNA:
- Bcl2, Bcl2l1, Cat, Gpx1, Ucp2, Ucp3 (PMID 35901927)

The compound results in increased expression of protein:
- Bcl2, Bcl2l1, Cat, Gpx1 (PMID 35901927)
- Lep (PMID 10746648)

The compound results in increased phosphorylation of protein:
- Akt1, Mapk1, Mapk3 (PMID 35901927)

The compound results in increased secretion of protein:
- Lep (PMID 11060898)

Interactions in context:
- the compound inhibits the reaction [Sarin results in decreased activity of ACHE protein] (PMID 12415428)
- [1,3-dipropyl-8-(2-amino-4-chlorophenyl)xanthine binds to and results in decreased activity of ADORA1 protein] which results in decreased susceptibility to the compound (PMID 8987795)
- 1,3-dipropyl-8-cyclopentylxanthine inhibits the reaction [the compound inhibits the reaction [Phenylephrine results in increased expression of ADORA1 mRNA]] (PMID 19966059)
- 1,3-dipropyl-8-cyclopentylxanthine inhibits the reaction [the compound inhibits the reaction [Phenylephrine results in increased expression of ADORA1 protein]] (PMID 19966059)
- Caffeine inhibits the reaction [the compound binds to and results in increased activity of ADORA1 protein] (PMID 10401785)
- the compound binds to and results in increased activity of ADORA1 protein (PMID 15452191, 19966059)
- the compound inhibits the reaction [Phenylephrine results in increased expression of ADORA1 mRNA] (PMID 19966059)
- the compound inhibits the reaction [Phenylephrine results in increased expression of ADORA1 protein] (PMID 19966059)
- ADRA2C results in increased susceptibility to the compound (PMID 8987795)
- 1,3-dihydro-1-(1-((4-(6-phenyl-1H-imidazo(4,5-g)quinoxalin-7-yl)phenyl)methyl)-4-piperidinyl)-2H-benzimidazol-2-one inhibits the reaction [the compound results in increased phosphorylation of AKT1 protein] (PMID 35901927)
- 1-butyl-8-(3-noradamantyl)-3-(3-hydroxypropyl)xanthine inhibits the reaction [the compound results in increased phosphorylation of AKT1 protein] (PMID 35901927)
- 2-(4-morpholinyl)-8-phenyl-4H-1-benzopyran-4-one inhibits the reaction [the compound results in increased phosphorylation of AKT1 protein] (PMID 35901927)
- gallein inhibits the reaction [the compound results in increased phosphorylation of AKT1 protein] (PMID 35901927)
- 1-butyl-8-(3-noradamantyl)-3-(3-hydroxypropyl)xanthine inhibits the reaction [the compound inhibits the reaction [Hydrogen Peroxide results in increased expression of BAX protein]] (PMID 35901927)
- gallein inhibits the reaction [the compound inhibits the reaction [Hydrogen Peroxide results in increased expression of BAX protein]] (PMID 35901927)
- the compound inhibits the reaction [Hydrogen Peroxide results in increased expression of BAX protein] (PMID 35901927)
- 1,3-dihydro-1-(1-((4-(6-phenyl-1H-imidazo(4,5-g)quinoxalin-7-yl)phenyl)methyl)-4-piperidinyl)-2H-benzimidazol-2-one inhibits the reaction [the compound results in increased expression of BCL2 protein] (PMID 35901927)
- 1-butyl-8-(3-noradamantyl)-3-(3-hydroxypropyl)xanthine inhibits the reaction [the compound results in increased expression of BCL2 protein] (PMID 35901927)
- 2-(4-morpholinyl)-8-phenyl-4H-1-benzopyran-4-one inhibits the reaction [the compound results in increased expression of BCL2 protein] (PMID 35901927)
- FR 180204 inhibits the reaction [the compound results in increased expression of BCL2 protein] (PMID 35901927)
- gallein inhibits the reaction [the compound results in increased expression of BCL2 protein] (PMID 35901927)
- 1,3-dihydro-1-(1-((4-(6-phenyl-1H-imidazo(4,5-g)quinoxalin-7-yl)phenyl)methyl)-4-piperidinyl)-2H-benzimidazol-2-one inhibits the reaction [the compound results in increased expression of BCL2L1 protein] (PMID 35901927)
- 1-butyl-8-(3-noradamantyl)-3-(3-hydroxypropyl)xanthine inhibits the reaction [the compound results in increased expression of BCL2L1 protein] (PMID 35901927)
- 2-(4-morpholinyl)-8-phenyl-4H-1-benzopyran-4-one inhibits the reaction [the compound results in increased expression of BCL2L1 protein] (PMID 35901927)
- FR 180204 inhibits the reaction [the compound results in increased expression of BCL2L1 protein] (PMID 35901927)
- gallein inhibits the reaction [the compound results in increased expression of BCL2L1 protein] (PMID 35901927)
- 1,3-dihydro-1-(1-((4-(6-phenyl-1H-imidazo(4,5-g)quinoxalin-7-yl)phenyl)methyl)-4-piperidinyl)-2H-benzimidazol-2-one inhibits the reaction [the compound results in increased expression of CAT protein] (PMID 35901927)
- 1-butyl-8-(3-noradamantyl)-3-(3-hydroxypropyl)xanthine inhibits the reaction [the compound results in increased expression of CAT protein] (PMID 35901927)
- 2-(4-morpholinyl)-8-phenyl-4H-1-benzopyran-4-one inhibits the reaction [the compound results in increased expression of CAT protein] (PMID 35901927)
- FR 180204 inhibits the reaction [the compound results in increased expression of CAT protein] (PMID 35901927)
- gallein inhibits the reaction [the compound results in increased expression of CAT protein] (PMID 35901927)
- the compound inhibits the reaction [Phenylephrine results in increased expression of FOS mRNA] (PMID 15452191)
- 1,3-dihydro-1-(1-((4-(6-phenyl-1H-imidazo(4,5-g)quinoxalin-7-yl)phenyl)methyl)-4-piperidinyl)-2H-benzimidazol-2-one inhibits the reaction [the compound results in increased expression of GPX1 protein] (PMID 35901927)
- 1-butyl-8-(3-noradamantyl)-3-(3-hydroxypropyl)xanthine inhibits the reaction [the compound results in increased expression of GPX1 protein] (PMID 35901927)
- 2-(4-morpholinyl)-8-phenyl-4H-1-benzopyran-4-one inhibits the reaction [the compound results in increased expression of GPX1 protein] (PMID 35901927)
- FR 180204 inhibits the reaction [the compound results in increased expression of GPX1 protein] (PMID 35901927)
- gallein inhibits the reaction [the compound results in increased expression of GPX1 protein] (PMID 35901927)
- 1-butyl-8-(3-noradamantyl)-3-(3-hydroxypropyl)xanthine inhibits the reaction [the compound results in increased phosphorylation of MAPK1 protein] (PMID 35901927)
- FR 180204 inhibits the reaction [the compound results in increased phosphorylation of MAPK1 protein] (PMID 35901927)
- gallein inhibits the reaction [the compound results in increased phosphorylation of MAPK1 protein] (PMID 35901927)
- 1-butyl-8-(3-noradamantyl)-3-(3-hydroxypropyl)xanthine inhibits the reaction [the compound results in increased phosphorylation of MAPK3 protein] (PMID 35901927)
- FR 180204 inhibits the reaction [the compound results in increased phosphorylation of MAPK3 protein] (PMID 35901927)
- gallein inhibits the reaction [the compound results in increased phosphorylation of MAPK3 protein] (PMID 35901927)
- 1,3-dipropyl-8-cyclopentylxanthine inhibits the reaction [the compound inhibits the reaction [Phenylephrine results in increased expression of NPPA mRNA]] (PMID 15452191)
- the compound inhibits the reaction [Phenylephrine results in increased expression of NPPA mRNA] (PMID 15452191, 19966059)
- [Naloxone binds to and results in decreased activity of OPRM1 protein] which results in decreased susceptibility to the compound (PMID 8987795)
- the compound inhibits the reaction [Phenylephrine results in increased expression of RGS2 mRNA] (PMID 15452191)
- the compound inhibits the reaction [Phenylephrine results in increased expression of SLC9A1 protein] (PMID 15452191)

Effects on cell and tissue processes:
- the compound inhibits the reaction [Soman results in decreased acetylcholine catabolic process], in Cerebrospinal Fluid (PMID 27329284)
- the compound inhibits the reaction [Soman results in increased acetylcholine secretion], in Cerebrospinal Fluid (PMID 27329284)
- 1-butyl-8-(3-noradamantyl)-3-(3-hydroxypropyl)xanthine inhibits the reaction [the compound inhibits the reaction [Hydrogen Peroxide results in increased apoptotic process]], in Myoblasts, Cardiac, Cell Line (PMID 35901927)
- gallein inhibits the reaction [the compound inhibits the reaction [Hydrogen Peroxide results in increased apoptotic process]], in Myoblasts, Cardiac, Cell Line (PMID 35901927)
- the compound inhibits the reaction [Hydrogen Peroxide results in increased apoptotic process], in Myoblasts, Cardiac, Cell Line (PMID 35901927)
- Pertussis Toxin inhibits the reaction [the compound inhibits the reaction [Hydrogen Peroxide results in increased apoptotic process]], in Myoblasts, Cardiac, Cell Line (PMID 35901927)
- the compound inhibits the reaction [[Colforsin affects cAMP metabolic process] which results in increased abundance of Cyclic AMP], in Myoblasts, Cardiac, Cell Line (PMID 35901927)
- the compound affects the reaction [Soman affects heat dissipation], in Body Regions (PMID 33631229)
- the compound analog affects the reaction [Soman affects heat dissipation], in Body Regions (PMID 33631229)
- the compound affects the reaction [Soman affects learning] (PMID 33631229)
- the compound analog affects the reaction [Soman affects learning] (PMID 33631229)
- the compound results in decreased lipid catabolic process, in Adipose Tissue (PMID 11060898)
- 1,3-dihydro-1-(1-((4-(6-phenyl-1H-imidazo(4,5-g)quinoxalin-7-yl)phenyl)methyl)-4-piperidinyl)-2H-benzimidazol-2-one inhibits the reaction [the compound inhibits the reaction [[Hydrogen Peroxide affects reactive oxygen species metabolic process] which results in increased abundance of Reactive Oxygen Species]], in Myoblasts, Cardiac, Cell Line, Intracellular Space (PMID 35901927)
- 1-butyl-8-(3-noradamantyl)-3-(3-hydroxypropyl)xanthine inhibits the reaction [the compound inhibits the reaction [[Hydrogen Peroxide affects reactive oxygen species metabolic process] which results in increased abundance of Reactive Oxygen Species]], in Myoblasts, Cardiac, Cell Line, Intracellular Space (PMID 35901927)
- 1-butyl-8-(3-noradamantyl)-3-(3-hydroxypropyl)xanthine inhibits the reaction [the compound inhibits the reaction [[Hydrogen Peroxide affects reactive oxygen species metabolic process] which results in increased abundance of Reactive Oxygen Species]], in Myoblasts, Cardiac, Cell Line, Mitochondria (PMID 35901927)
- 2-(4-morpholinyl)-8-phenyl-4H-1-benzopyran-4-one inhibits the reaction [the compound inhibits the reaction [[Hydrogen Peroxide affects reactive oxygen species metabolic process] which results in increased abundance of Reactive Oxygen Species]], in Myoblasts, Cardiac, Cell Line, Intracellular Space (PMID 35901927)
- 2-(4-morpholinyl)-8-phenyl-4H-1-benzopyran-4-one inhibits the reaction [the compound inhibits the reaction [[Hydrogen Peroxide affects reactive oxygen species metabolic process] which results in increased abundance of Reactive Oxygen Species]], in Myoblasts, Cardiac, Cell Line, Mitochondria (PMID 35901927)
- FR 180204 inhibits the reaction [the compound inhibits the reaction [[Hydrogen Peroxide affects reactive oxygen species metabolic process] which results in increased abundance of Reactive Oxygen Species]], in Myoblasts, Cardiac, Cell Line, Intracellular Space (PMID 35901927)
- FR 180204 inhibits the reaction [the compound inhibits the reaction [[Hydrogen Peroxide affects reactive oxygen species metabolic process] which results in increased abundance of Reactive Oxygen Species]], in Myoblasts, Cardiac, Cell Line, Mitochondria (PMID 35901927)
- gallein inhibits the reaction [the compound inhibits the reaction [[Hydrogen Peroxide affects reactive oxygen species metabolic process] which results in increased abundance of Reactive Oxygen Species]], in Myoblasts, Cardiac, Cell Line, Intracellular Space (PMID 35901927)
- gallein inhibits the reaction [the compound inhibits the reaction [[Hydrogen Peroxide affects reactive oxygen species metabolic process] which results in increased abundance of Reactive Oxygen Species]], in Myoblasts, Cardiac, Cell Line, Mitochondria (PMID 35901927)
- the compound inhibits the reaction [[Hydrogen Peroxide affects reactive oxygen species metabolic process] which results in increased abundance of Reactive Oxygen Species], in Myoblasts, Cardiac, Cell Line, Intracellular Space (PMID 35901927)
- the compound inhibits the reaction [[Hydrogen Peroxide affects reactive oxygen species metabolic process] which results in increased abundance of Reactive Oxygen Species], in Myoblasts, Cardiac, Cell Line, Mitochondria (PMID 35901927)
- Pertussis Toxin inhibits the reaction [the compound inhibits the reaction [[Hydrogen Peroxide affects reactive oxygen species metabolic process] which results in increased abundance of Reactive Oxygen Species]], in Myoblasts, Cardiac, Cell Line, Intracellular Space (PMID 35901927)
- Pertussis Toxin inhibits the reaction [the compound inhibits the reaction [[Hydrogen Peroxide affects reactive oxygen species metabolic process] which results in increased abundance of Reactive Oxygen Species]], in Myoblasts, Cardiac, Cell Line, Mitochondria (PMID 35901927)
- the compound affects the reaction [Soman affects regulation of heart rate], in Cardiovascular System (PMID 33631229)
- the compound analog affects the reaction [Soman affects regulation of heart rate], in Cardiovascular System (PMID 33631229)
- the compound analog inhibits the reaction [Soman results in decreased righting reflex], in Body Regions (PMID 33631229)
- the compound inhibits the reaction [Soman results in decreased righting reflex], in Body Regions (PMID 33631229)

Compound: N(6)-cyclopentyladenosine (MeSH C048599)
